guanosine-triphosphate guanylyltransferase
Rhea reaction RHEA:18153

Enzyme classification: EC 2.7.7.45, guanosine-triphosphate guanylyltransferase
Equation: 2 GTP + H(+) = P(1),P(4)-bis(5'-guanosyl) tetraphosphate + diphosphate
Left side:
- 2 x GTP [GTP(4−)]: CHEBI:37565; formula C10H12N5O14P3, charge -4; SMILES Nc1nc2c(ncn2[C@@H]2O[C@H](COP(=O)([O-])OP(=O)([O-])OP(=O)([O-])[O-])[C@@H](O)[C@H]2O)c(=O)[nH]1
- H(+) [hydron]: CHEBI:15378; formula H, charge 1; SMILES [H+]
Right side:
- P(1),P(4)-bis(5'-guanosyl) tetraphosphate [P1,P4-bis(5'-guanosyl) tetraphosphate(4−)]: CHEBI:57553; formula C20H24N10O21P4, charge -4; SMILES Nc1nc2c(ncn2[C@@H]2O[C@H](COP(=O)([O-])OP(=O)([O-])OP(=O)([O-])OP(=O)([O-])OC[C@H]3O[C@@H](n4cnc5c(=O)[nH]c(N)nc54)[C@H](O)[C@@H]3O)[C@@H](O)[C@H]2O)c(=O)[nH]1
- diphosphate [diphosphate(3−)]: CHEBI:33019; formula HO7P2, charge -3; SMILES O=P([O-])([O-])OP(=O)([O-])O
Reaction SMILES (left to right): NC1=NC2=C(N=CN2[C@@H]2O[C@H](COP(=O)([O-])OP(=O)([O-])OP(=O)([O-])[O-])[C@@H](O)[C@H]2O)C(=O)N1.NC1=NC2=C(N=CN2[C@@H]2O[C@H](COP(=O)([O-])OP(=O)([O-])OP(=O)([O-])[O-])[C@@H](O)[C@H]2O)C(=O)N1.[H+]>>NC1=NC2=C(N=CN2[C@@H]2O[C@H](COP(=O)([O-])OP(=O)([O-])OP(=O)([O-])OP(=O)([O-])OC[C@H]3O[C@@H](N4C=NC5=C4N=C(N)NC5=O)[C@H](O)[C@@H]3O)[C@@H](O)[C@H]2O)C(=O)N1.O=P([O-])([O-])OP(=O)([O-])O
Status: approved, chemically balanced.
Gene Ontology function: GO:0047351 GTP guanylyltransferase activity
Cross-references: MetaCyc 2.7.7.45-RXN; KEGG R00012

Literature: PMID:4208243
